iqcg (ZFIN:ZDB-GENE-050419-109)
GO-CAM causal activity model. Organism: Danio rerio.

Annotated activities:
- drc9 acts causally upstream of or within definitive hemopoiesis [PMID 24787902]
Other statements:
- drc9 (located in motile cilium) [PMID 25139857]